TIR4 (SGD:S000005535)
Organism: Saccharomyces cerevisiae S288C
Type: Gene Ontology causal activity model

Annotated activities:
- TIR4 has no recorded molecular function [no data found: GO_REF:0000015]
- TIR4 has no recorded biological process [no data found: GO_REF:0000015]
Other statements:
- TIR4 (located in cell periphery) [high throughput direct assay: PMID 26928762]
- TIR4 (located in fungal-type cell wall) [direct assay: PMID 10383953]
- TIR4 (located in fungal-type vacuole) [high throughput direct assay: PMID 26928762]